MNXR200598: reaction in the MetaNetX namespace

Reaction: a pre-mycobactin = a mycobactin
Not balanced or not checked.
Compounds:
- a pre-mycobactin (MNXM1563061; metacycM:Pre-Mycobactin), C39H58N5O10*, charge 0, SMILES [*]CCCCCCCCCC/C=C/C(=O)N(O)CCCCC(NC(=O)C1N=C(C2=CC=CC=C2O)OC1C)C(=O)OCCC(=O)NC1CCCCN(O)C1=O
- a mycobactin (MNXM62700; metacycM:CPD-18345), C38H56N5O10*, charge 0, SMILES [*]CCCCCCCCCC/C=C/C(=O)N(O)CCCCC(NC(=O)C1COC(C2=CC=CC=C2O)=N1)C(=O)OCCC(=O)NC1CCCCN(O)C1=O

The same reaction in each source database:
- MetaCyc RXN185E-15: a pre-mycobactin => a mycobactin
